L-lysine biosynthesis via DAP pathway in Leptospira biflexa serovar Patoc (strain Patoc 1 / ATCC 23582 / Paris)

Class: Amino-acid biosynthesis

Sub-pathway: (S)-tetrahydrodipicolinate from L-aspartate
Step 3 of 4: 4-hydroxy-tetrahydrodipicolinate synthase, gene dapA (LEPBI_I0733), UniProt B0SL58, EC 4.3.3.7
  L-aspartate 4-semialdehyde + pyruvate = (2S,4S)-4-hydroxy-2,3,4,5-tetrahydrodipicolinate + H2O + H(+) [RHEA:34171]
  Location: Cytoplasm
  Function: Catalyzes the condensation of (S)-aspartate-beta-semialdehyde [(S)-ASA] and pyruvate to 4-hydroxy-tetrahydrodipicolinate (HTPA).
  Evidence for the pathway: by sequence model

Sub-pathway: LL-2,6-diaminopimelate from (S)-tetrahydrodipicolinate (aminotransferase route)
Step 1 of 1: LL-diaminopimelate aminotransferase, gene dapL (LEPBI_I1028), UniProt B0SMK7, EC 2.6.1.83
  (2S,6S)-2,6-diaminopimelate + 2-oxoglutarate = (S)-2,3,4,5-tetrahydrodipicolinate + L-glutamate + H2O + H(+) [RHEA:23988]
  Cofactors: pyridoxal 5'-phosphate
  Evidence for the pathway: by sequence model
